Type: protein
Organism: Homo sapiens

Targets:
1. [this protein] up-regulates the quantity of O-palmitoyl-L-carnitine (small molecule) by chemical modification. PMID 14517221
2. [this protein] up-regulates the quantity of coenzyme A(4-) (small molecule) by chemical modification. PMID 14517221
3. [this protein] down-regulates the quantity of (R)-carnitine (small molecule) by chemical modification. PMID 14517221
4. [this protein] down-regulates the quantity of palmitoyl-CoA(4-) (small molecule) by chemical modification. PMID 14517221

Regulator: CPT1B
Identifier: Q92523
Protein name: Carnitine O-palmitoyltransferase 1, muscle isoform